UDP-alpha-D-xylose(in) + UMP(out) = UDP-alpha-D-xylose(out) + UMP(in)
Rhea reaction RHEA:72723

Left side:
- UDP-alpha-D-xylose [UDP-α-D-xylose(2−)] (inside): CHEBI:57632; formula C14H20N2O16P2, charge -2; SMILES O=c1ccn([C@@H]2O[C@H](COP(=O)([O-])OP(=O)([O-])O[C@H]3OC[C@@H](O)[C@H](O)[C@H]3O)[C@@H](O)[C@H]2O)c(=O)[nH]1
- UMP [uridine 5'-monophosphate(2−)] (outside): CHEBI:57865; formula C9H11N2O9P, charge -2; SMILES O=c1ccn([C@@H]2O[C@H](COP(=O)([O-])[O-])[C@@H](O)[C@H]2O)c(=O)[nH]1
Right side:
- UDP-alpha-D-xylose [UDP-α-D-xylose(2−)] (outside): CHEBI:57632; formula C14H20N2O16P2, charge -2; SMILES O=c1ccn([C@@H]2O[C@H](COP(=O)([O-])OP(=O)([O-])O[C@H]3OC[C@@H](O)[C@H](O)[C@H]3O)[C@@H](O)[C@H]2O)c(=O)[nH]1
- UMP [uridine 5'-monophosphate(2−)] (inside): CHEBI:57865; formula C9H11N2O9P, charge -2; SMILES O=c1ccn([C@@H]2O[C@H](COP(=O)([O-])[O-])[C@@H](O)[C@H]2O)c(=O)[nH]1
Reaction SMILES (left to right): O=C1C=CN([C@@H]2O[C@H](COP(=O)([O-])OP(=O)([O-])O[C@H]3OC[C@@H](O)[C@H](O)[C@H]3O)[C@@H](O)[C@H]2O)C(=O)N1.O=C1C=CN([C@@H]2O[C@H](COP(=O)([O-])[O-])[C@@H](O)[C@H]2O)C(=O)N1>>O=C1C=CN([C@@H]2O[C@H](COP(=O)([O-])OP(=O)([O-])O[C@H]3OC[C@@H](O)[C@H](O)[C@H]3O)[C@@H](O)[C@H]2O)C(=O)N1.O=C1C=CN([C@@H]2O[C@H](COP(=O)([O-])[O-])[C@@H](O)[C@H]2O)C(=O)N1
Status: approved, transport across a membrane, chemically balanced.

Enzymes curated in Swiss-Prot (2 proteins, 2 organisms):
- Homo sapiens (Human): SLC35D1, Nucleotide sugar transporter SLC35D1 (Q9NTN3; experimental; PMID:31423530)
- Mus musculus (Mouse): Slc35d1, Nucleotide sugar transporter SLC35D1 (A2AKQ0; by similarity)

Literature: PMID:1730575, PMID:15911612, PMID:31423530
